Organism: Pelodictyon phaeoclathratiforme (strain DSM 5477 / BU-1)

Sub-pathway: (R)-pantoate from 3-methyl-2-oxobutanoate
Step 1 of 2: 3-methyl-2-oxobutanoate hydroxymethyltransferase, gene panB (Ppha_1628), UniProt B4SAH9, EC 2.1.2.11
  (6R)-5,10-methylene-5,6,7,8-tetrahydrofolate + 3-methyl-2-oxobutanoate + H2O = 2-dehydropantoate + (6S)-5,6,7,8-tetrahydrofolate [RHEA:11824]
  Cofactors: Mg(2+)
  Location: Cytoplasm
  Function: Catalyzes the reversible reaction in which hydroxymethyl group from 5,10-methylenetetrahydrofolate is transferred onto alpha-ketoisovalerate to form ketopantoate.
  Evidence for the pathway: by sequence model

Sub-pathway: beta-alanine from L-aspartate
Step 1 of 1: Aspartate 1-decarboxylase, gene panD (Ppha_0408), UniProt B4SCF6, EC 4.1.1.11
  L-aspartate + H(+) = beta-alanine + CO2 [RHEA:19497]
  Cofactors: pyruvate
  Location: Cytoplasm
  Function: Catalyzes the pyruvoyl-dependent decarboxylation of aspartate to produce beta-alanine.
  Evidence for the pathway: by sequence model

Sub-pathway: (R)-pantothenate from (R)-pantoate and beta-alanine
Step 1 of 1: Pantothenate synthetase, gene panC (Ppha_0667), UniProt B4SDX5, EC 6.3.2.1
  (R)-pantoate + beta-alanine + ATP = (R)-pantothenate + AMP + diphosphate + H(+) [RHEA:10912]
  Location: Cytoplasm
  Function: Catalyzes the condensation of pantoate with beta-alanine in an ATP-dependent reaction via a pantoyl-adenylate intermediate.
  Evidence for the pathway: by sequence model

Pathway: (R)-pantothenate biosynthesis (cofactor biosynthesis) in Pelodictyon phaeoclathratiforme (strain DSM 5477 / BU-1).
